MNXR176794: RXN-4181.c

Reaction: episterol + Methylated-methyl-acceptors = 24-methylidenelophenol + a demethylated methyl acceptor
Not balanced or not checked.
Compounds:
- episterol (MNXM1370094; chebi:23929), C28H46O, charge 0, SMILES C=C(CC[C@@H](C)[C@H]1CC[C@H]2C3=CC[C@H]4C[C@@H](O)CC[C@]4(C)[C@H]3CC[C@]12C)C(C)C
- Methylated-methyl-acceptors (MNXM730257; seedM:cpd27518), CH3*, charge 0, SMILES [*]C([H])([H])[H]
- 24-methylidenelophenol (MNXM1371336; chebi:29107), C29H48O, charge 0, SMILES C=C(CC[C@@H](C)[C@H]1CC[C@H]2C3=CC[C@H]4[C@H](C)[C@@H](O)CC[C@]4(C)[C@H]3CC[C@]12C)C(C)C
- a demethylated methyl acceptor (MNXM96057; metacycM:Demethylated-methyl-acceptors), H4*, charge 0, SMILES [H][*]([H])([H])[H]
EC numbers: 2.1.1.-

The same reaction in each source database:
- ModelSEED rxn23893 (RXN-4181.c): 24-Methylene lophenol + Demethylated-methyl-acceptors = Episterol + Methylated-methyl-acceptors
